N-formyl-isoleucine-1-((3-hexyl-4-oxo-2-oxetanyl)methyl)dodecyl ester
Mus musculus, Comparative Toxicogenomics Database, MeSH C585831

Interactions in context:
- N-formyl-isoleucine-1-((3-hexyl-4-oxo-2-oxetanyl)methyl)dodecyl ester inhibits the reaction [JZL 184 affects the localization of and affects the expression of ROBO1 protein] (PMID 25030704)
